One subsystem of OptFlux repository model iIN800, a genome-scale metabolic model of Saccharomyces cerevisiae S288C: 19 reactions and 17 genes.

1. Dihydroxyacetone kinase 2, EC 2.7.1.29
   glycerone_C3H6O3 + ATP_C10H16N5O13P3 => ADP_C10H15N5O10P2 + glycerone phosphate_C3H7O6P  (cytosol)
   Genes: DAK2 [YFL053W]

2. Dihydroxyacetone phosphate acyltransferase 2, EC 2.3.1.42
   acyl CoAs + glycerone phosphate_C3H7O6P => coenzyme A_C21H36N7O16P3S + acylglycerone phosphates  (cytosol)
   Genes: GPT2 [YKR067W]

3. NADPH-dependent 1-acyldihydroxyacetone phosphate reductase, EC 1.1.1.101
   acylglycerone phosphates + NADP(+)_C21H28N7O17P3 => acyl-sn-glycerol 3-phosphates_C4H8O7PR + NADPH_C21H30N7O17P3  (cytosol)
   Genes: AYR1 [YIL124W]

4. Glycerol-3-phosphate dehydrogenase [NAD+] 2, mitochondrial, EC 1.1.1.8
   NADH_C21H29N7O14P2 + glycerone phosphate_C3H7O6P => sn-glycerol 3-phosphate_C3H9O6P + NAD(+)_C21H27N7O14P2  (cytosol)
   Genes: GPD2 [YOL059W]

5. Glycerol-3-phosphate O-acyltransferase 2, EC 2.3.1.15
   sn-glycerol 3-phosphate_C3H9O6P + acyl CoAs => coenzyme A_C21H36N7O16P3S + acyl-sn-glycerol 3-phosphates_C4H8O7PR  (cytosol)
   Genes: GPT2 [YKR067W]

6. Glycerol-3-phosphate O-acyltransferase 1, EC 2.3.1.15
   sn-glycerol 3-phosphate_C3H9O6P + acyl CoAs => coenzyme A_C21H36N7O16P3S + acyl-sn-glycerol 3-phosphates_C4H8O7PR  (cytosol)
   Genes: SCT1 [YBL011W]

7. Glycerol-3-phosphate dehydrogenase, mitochondrial, EC 1.1.99.5
   sn-glycerol 3-phosphate_C3H9O6P [cytosol] + FAD_C27H33N9O15P2 [mitochondria] => FADH2_C27H35N9O15P2 [mitochondria] + glycerone phosphate_C3H7O6P [cytosol]
   Genes: GUT2 [YIL155C]

8. Glycerol-3-phosphate dehydrogenase [NAD+] 1, EC 1.1.1.8
   NADH_C21H29N7O14P2 + glycerone phosphate_C3H7O6P => sn-glycerol 3-phosphate_C3H9O6P + NAD(+)_C21H27N7O14P2  (cytosol)
   Genes: GPD1 [YDL022W]

9. Dihydroxyacetone phosphate acyltransferase 1, EC 2.3.1.42
   acyl CoAs + glycerone phosphate_C3H7O6P => coenzyme A_C21H36N7O16P3S + acylglycerone phosphates  (cytosol)
   Genes: SCT1 [YBL011W]

10. Dihydroxyacetone kinase 1, EC 2.7.1.29
   glycerone_C3H6O3 + ATP_C10H16N5O13P3 => ADP_C10H15N5O10P2 + glycerone phosphate_C3H7O6P  (cytosol)
   Genes: DAK1 [YML070W]

11. Glycerol kinase, EC 2.7.1.30
   glycerol_C3H8O3 + ATP_C10H16N5O13P3 => sn-glycerol 3-phosphate_C3H9O6P + ADP_C10H15N5O10P2  (cytosol)
   Genes: GUT1 [YHL032C]

12. Phospholipase D1, EC 3.1.4.4
   phosphatidylcholines_C10H19NO8PR2 => phosphatidate_C5H7O8PR2 + choline_C5H14NO  (cytosol)
   Genes: SPO14 [YKR031C]

13. Phospholipid:diacylglycerol acyltransferase, EC 2.3.1.158
   diglycerides_C5H6O5R2 + phosphatidylcholines_C10H19NO8PR2 => coenzyme A_C21H36N7O16P3S + glycerophosphatidylcholine  (cytosol)
   Genes: LRO1 [YNR008W]

14. Glycerophosphodiester phosphodiesterase GDE1, EC 3.1.4.46
   glycerophosphatidylcholine => sn-glycerol 3-phosphate_C3H9O6P + choline_C5H14NO  (cytosol)
   Genes: GDE1 [YPL110C]

15. Diacylglycerol O-acyltransferase 1, EC 2.3.1.20
   diglycerides_C5H6O5R2 + acyl CoAs => coenzyme A_C21H36N7O16P3S + triglycerides_C6H5O6R3  (cytosol)
   Genes: DGA1 [YOR245C]

16. Lipase 3, EC 3.1.1.3
   triglycerides_C6H5O6R3 => diglycerides_C5H6O5R2 + acyl acids  (cytosol)
   Genes: TGL3 [YMR313C]

17. Lipase 2, EC 3.1.1.3
   triglycerides_C6H5O6R3 => diglycerides_C5H6O5R2 + acyl acids  (cytosol)
   Genes: TGL2 [YDR058C]

18. Lipase 5, EC 3.1.1.3
   triglycerides_C6H5O6R3 => diglycerides_C5H6O5R2 + acyl acids  (cytosol)
   Genes: TGL5 [YOR081C]

19. Lipase 4, EC 3.1.1.3
   triglycerides_C6H5O6R3 => diglycerides_C5H6O5R2 + acyl acids  (cytosol)
   Genes: TGL4 [YKR089C]

Genes: AYR1, LRO1, GPT2, GPD2, GPD1, GDE1, SCT1, DGA1, TGL3, TGL2, TGL5, TGL4, DAK2, DAK1, GUT2, GUT1, SPO14

Subsystem: Glycerol metabolism (glycerolipid metabolism)